A lipid-related gene of Rattus norvegicus (LIPID MAPS Proteome Database).

EC Number: 1.6.2.2;
Catalytic Activity: NADH + 2 ferricytochrome b5 = NAD(+) + H(+) + 2 ferrocytochrome b5.
Cofactor: Name=FAD; Xref=ChEBI:CHEBI:57692; Evidence= ;
Function: NADH-cytochrome b5 reductases are involved in desaturation and elongation of fatty acids, cholesterol biosynthesis, drug metabolism, and, in erythrocyte, methemoglobin reduction. Responsible for NADH-dependent lucigenin chemiluminescence in spermatozoa by reducing both lucigenin and 2- [4-iodophenyl]-3-[4-nitrophenyl]-5-[2,4-disulfophenyl]-2H tetrazolium monosodium salt (WST-1) (By similarity)
Similarity: Belongs to the flavoprotein pyridine nucleotide cytochrome reductase family
Similarity: Contains 1 FAD-binding FR-type domain
KEGG pathways: Amino sugar and nucleotide sugar metabolism
GO function: cytochrome-b5 reductase activity, acting on NAD(P)H (IEA)
GO process: sterol biosynthetic process (IEA)
GO component: membrane (IEA); mitochondrion (IEA); nucleus (IEA)
Domains: Ferredoxin reductase-type FAD-binding domain; Flavoprotein pyridine nucleotide cytochrome reductase; NADH:cytochrome b5 reductase (CBR); Oxidoreductase FAD/NAD(P)-binding; Oxidoreductase, FAD-binding domain; Riboflavin synthase-like beta-barrel

Together, these records describe Cyb5r2, cytochrome b5 reductase 2 (Rattus norvegicus).